A drug

Properties:
* Formula: SiO2
* Exact mass: 59.9668
* Mol weight: 60.08

Efficacy:
* Pharmaceutic aid (suspending)

This drug is Light anhydrous silicic acid (JP18).
KEGG drug D06521
Also called: Silicon dioxide (NF); Silica gel

Classification:
* Anatomical Therapeutic Chemical (ATC) classification > A ALIMENTARY TRACT AND METABOLISM > A03 DRUGS FOR FUNCTIONAL GASTROINTESTINAL DISORDERS > A03A DRUGS FOR FUNCTIONAL GASTROINTESTINAL DISORDERS > A03AX Other drugs for functional gastrointestinal disorders > A03AX13 Silicones
* Drugs listed in the Japanese Pharmacopoeia > Chemicals

Comment:
* ATC code: A03AX13
* Chemical structure group: DG00051

Cross-references:
* CAS: 7631-86-9
* PubChem: 47208177
* NIKKAJI: J203.750E J43.598H
